TRX3 (SGD:S000000679)
Organism: Saccharomyces cerevisiae S288C
Type: Gene Ontology causal activity model

Annotated activities:
- TRX3 has disulfide oxidoreductase activity [direct assay: PMID 10037727]
- TRX3 acts in cellular response to oxidative stress [mutant phenotype: PMID 10037727]
Other statements:
- TRX3 (located in mitochondrion) [high throughput direct assay: PMID 24769239]